Biosynthesis of fosfomycin in Pseudomonas syringae

Organism: Pseudomonas syringae (NCBI taxon 317)
Biosynthetic class: other, phosphonate
Locus: JX102649.1. Evidence linking the locus to the compound: Enzymatic assays
Annotation: completeness complete, quality questionable.

Compounds
- fosfomycin: C3H7O4P, 138.0082 Da; SMILES C[C@H]1[C@H](O1)P(=O)(O)O; bioactivity: antibacterial; structure evidence: NMR; Mass spectrometry; database ids pubchem:446987

Genes, in cluster order
- AFM38982.1 (302 aa, - strand): F1 5,10-methylene-tetrahydrofolate dehydrogenase/cyclohydrolase
- AFM38983.1 (403 aa, - strand): MFS family transporter. predicted role: transport
- AFM38984.1 (339 aa, - strand): hypothetical protein
- AFM38985.1 (246 aa, - strand): hypothetical protein
- Psf1 (AFM38986.1; 291 aa, + strand): phosphoenolpyruvate phosphomutase. role: scaffold biosynthesis (shown by activity assay); domains phosphonates, phosphonates-like, PEP_mutase
- Psf12 (AFM38987.1; 197 aa, + strand): hypothetical protein
- Psf13 (AFM38988.1; 258 aa, + strand): hypothetical protein. role: scaffold biosynthesis (shown by activity assay)
- Psf4 (AFM38989.1; 190 aa, + strand): epoxidase. role: scaffold biosynthesis (shown by activity assay)
- Psf7 (AFM38990.1; 261 aa, + strand): phosphotransferase. role: resistance/immunity (shown by activity assay)
- Psf8 (AFM38991.1; 209 aa, + strand): hypothetical protein. role: resistance/immunity (shown by activity assay)
- Psf3 (AFM38992.1; 295 aa, + strand): 6-phosphogluconate dehydrogenase. role: scaffold biosynthesis (shown by activity assay); domains 2-Hacid_dh_C
- Psf2 (AFM38993.1; 380 aa, + strand): trans-homoaconitate synthase. role: scaffold biosynthesis (shown by activity assay); domains HMGL-like
- Psf5 (AFM38994.1; 191 aa, + strand): non-heme Fe-binding protein
- AFM38995.1 (121 aa, + strand): hypothetical protein

References: PMID 22615277, PMID 27977135, PMID 7492106, PMID 18656958, PMID 3759643